Cdk5rap2: innate immunity interactions
Curated in InnateDB. Organism: Mus musculus.

- Zfp322a interacts with Cdk5rap2 (physical association; Cdk5rap2 dna). chromatin immunoprecipitation array, embryonic stem cell line, PMID 24550733